Organism: Citrobacter koseri (strain ATCC BAA-895 / CDC 4225-83 / SGSC4696)

Sub-pathway: protein N(6)-(lipoyl)lysine from lipoate
Step 1 of 2: Lipoate-protein ligase A, gene lplA (CKO_03402), UniProt A8ALX2, EC 6.3.1.20
  L-lysyl-[lipoyl-carrier protein] + (R)-lipoate + ATP = N(6)-[(R)-lipoyl]-L-lysyl-[lipoyl-carrier protein] + AMP + diphosphate + H(+) [RHEA:49288]
  Location: Cytoplasm
  Evidence for the pathway: by sequence model
Step 2 of 2: Lipoate-protein ligase A, gene lplA (CKO_03402), UniProt A8ALX2, EC 6.3.1.20
  L-lysyl-[lipoyl-carrier protein] + (R)-lipoate + ATP = N(6)-[(R)-lipoyl]-L-lysyl-[lipoyl-carrier protein] + AMP + diphosphate + H(+) [RHEA:49288]
  Location: Cytoplasm
  Function: Catalyzes both the ATP-dependent activation of exogenously supplied lipoate to lipoyl-AMP and the transfer of the activated lipoyl onto the lipoyl domains of lipoate-dependent enzymes.
  Evidence for the pathway: by sequence model

Pathway: protein lipoylation via exogenous pathway (protein modification) in Citrobacter koseri (strain ATCC BAA-895 / CDC 4225-83 / SGSC4696).
